# acrylyl-CoA reductase (NADPH) / 3-hydroxypropionyl-CoA dehydratase / 3-hydroxypropionyl-CoA synthetase
KEGG ortholog K14469
EC: 1.3.1.84, 4.2.1.116, 6.2.1.36

## Reactions catalysed
- Propanoyl-CoA + NADP+ <=> Propenoyl-CoA + NADPH + H+ (R00919)
- 3-Hydroxypropionyl-CoA <=> Propenoyl-CoA + H2O (R03045)
- 3-Hydroxypropionyl-CoA + Diphosphate + AMP <=> 3-Hydroxypropanoate + CoA + ATP (R09286)

## Pathways
- Carbon fixation pathways in prokaryotes (map00720)
- Metabolic pathways (map01100)
- Microbial metabolism in diverse environments (map01120)
- Carbon metabolism (map01200)

## Modules
- 3-Hydroxypropionate bi-cycle (M00376)

## Functional classification
- Enzymes > 1. Oxidoreductases > 1.3  Acting on the CH-CH group of donors > 1.3.1  With NAD+ or NADP+ as acceptor > 1.3.1.84  acrylyl-CoA reductase (NADPH)
- Enzymes > 4. Lyases > 4.2  Carbon-oxygen lyases > 4.2.1  Hydro-lyases > 4.2.1.116  3-hydroxypropionyl-CoA dehydratase
- Enzymes > 6. Ligases > 6.2  Forming carbon-sulfur bonds > 6.2.1  Acid-thiol ligases > 6.2.1.36  3-hydroxypropionyl-CoA synthase

## Cross-references
- GO: 0043957 0043956 0043955

## References
- Zarzycki J et al. Identifying the missing steps of the autotrophic 3-hydroxypropionate CO2 fixation cycle in Chloroflexus aurantiacus. Proc Natl Acad Sci U S A 106:21317-22 (2009) doi:10.1073/pnas.0908356106
- Alber BE and Fuchs G. Propionyl-coenzyme A synthase from Chloroflexus aurantiacus, a key enzyme of the 3-hydroxypropionate cycle for autotrophic CO2 fixation. J Biol Chem 277:12137-43 (2002) doi:10.1074/jbc.M110802200
